EFCAB11 (Homo sapiens): relations recorded in Comparative Toxicogenomics Database

EFCAB11 is affected by 2,3,7,8-tetrachlorodibenzodioxine [PMID 21296121]; N(alpha)-methyl-L-tryptophan [PMID 31054353]; N-Nitrosopyrrolidine [PMID 32234424]; O-methyleugenol [PMID 32234424]; aflatoxin B1 [PMID 20106945, 27153756]; azathioprine [PMID 22623647]; benzo[a]pyrene [PMID 20064835, 20106945, 21632981, 21839799, 26238291]; bisphenol A [PMID 28505145, 30903817, 31601247]; butanal [PMID 26079696]; cadmium atom [PMID 35301059]; cisplatin [PMID 27392435]; cobalt dichloride [PMID 19376846]; copper(II) sulfate [PMID 19549813]; cyclosporin A [PMID 20106945, 21632981, 25562108]; dicrotophos [PMID 28302478]; fulvestrant [PMID 31601247]; methyl methanesulfonate [PMID 23649840]; paracetamol [PMID 29067470]; pentanal [PMID 26079696]; propanal [PMID 26079696]; quercetin [PMID 21632981]; silicon dioxide [PMID 25895662]; sunitinib [PMID 31533062]; temozolomide [PMID 31758290].